EBP (Homo sapiens): relations recorded in Comparative Toxicogenomics Database
Pathway Commons computed the links between genes from records about chemicals. Many just mean that two genes share a chemical or a treatment in the cited papers.

EBP has its expression controlled by FGF2 [PMID 37664457].
EBP has its state changed by AQP7 [PMID 11972053, 32406909]; AQP9 [PMID 11972053, 19341753, 32406909]; AS3MT [PMID 28537708, 32406909]; CTSL [PMID 23968587, 32406909]; GSTO1 [PMID 16930657, 32406909]; PNP [PMID 12928150, 19248796, 32406909]; SLCO1B1 [PMID 16479312, 32406909].
EBP is affected by 1-naphthyl isothiocyanate [PMID 27344345]; 17alpha-ethynylestradiol [PMID 27344345]; 17beta-estradiol [PMID 16474171, 19167446, 20106945]; 4,4'-sulfonyldiphenol [PMID 25912373]; 8-Br-cAMP [PMID 22079614]; Archazolid B [PMID 25218289]; Copper [PMID 20971185]; Delta(9)-tetrahydrocannabinol [PMID 18454173]; Enterolactone [PMID 19167446]; N(alpha)-methyl-L-tryptophan [PMID 31054353]; N-nitrosodimethylamine [PMID 17547211]; Resveratrol [PMID 19167446]; Yessotoxin [PMID 30679557]; aflatoxin B1 [PMID 19770486, 20106945, 27153756]; all-trans-retinoic acid [PMID 33167477]; arachidonic acid [PMID 16704987]; arsenite(3-) [PMID 32406909]; avobenzone [PMID 31016361]; benzo[a]pyrene [PMID 27901495, 32234424]; bicalutamide [PMID 15638997]; bisphenol A [PMID 16474171, 21786754, 30248606, 30903817, 31771501]; bisphenol F [PMID 34186270]; cadmium atom [PMID 17547211]; cadmium dichloride [PMID 17547211]; carbamazepine [PMID 25979313].
EBP is affected by cisplatin [PMID 27594783]; copper(II) chloride [PMID 34921933]; copper(II) sulfate [PMID 19549813]; coumestrol [PMID 19167446]; cyclosporin A [PMID 20106945, 25562108, 27344345]; diuron [PMID 35967413]; doxorubicin [PMID 29803840]; ethyl methanesulfonate [PMID 23649840]; fluoxetine [PMID 37386098]; formaldehyde [PMID 23649840]; genistein [PMID 16474171]; isobutanol [PMID 29432896]; isotretinoin [PMID 20436886]; ivermectin [PMID 32959892]; methyl methanesulfonate [PMID 23649840, 26011545]; paracetamol [PMID 29067470]; perfluorononanoic acid [PMID 32588087]; perfluorooctane-1-sulfonic acid [PMID 32588087, 36864359]; phenethyl isothiocyanate [PMID 26678675]; piroxicam [PMID 21858171]; polychlorobiphenyl [PMID 16474171]; potassium dichromate [PMID 23718831]; progesterone [PMID 18070364, 23012394]; sodium arsenite [PMID 28595984, 34032870]; sunitinib [PMID 31533062].
EBP is affected by temozolomide [PMID 31758290]; torkinib [PMID 30679557]; triacsin C [PMID 16704987]; valproic acid [PMID 17292431, 23179753, 25979313, 27188386]; zoledronic acid [PMID 24714768].
EBP is in a complex with G3BP1.